SynGO synapse annotation of Sema4d
Organism: Mus musculus
Type: Gene Ontology causal activity model
Rationale: Figure 5: in biochemical fractions prepared from rat hippocampal tissue, Sema4D is enriched in P2 as compared to homogenate and in synaptic membranes as compared to P2 (homogenate < P2 < LP1). Figure 2: The extracellular domain of Sema4D is required for GABAergic synapse formation ( but not the intracellular C-terminus, Fig. 1). Figure 4: Sema4D promotes GABAergic synaptogenesis as a membrane bound molecule. Figure 6: Sema4D is required for proper GABAergic but not glutamatergic synapse development. authors conclude: "Because Sema4D does not require its intracellular domain to regulate synapse formation, it is possible that Sema4D does not need to interact with intracellular scaffolding proteins nor undergo intracellular post-translational modifications such as phosphorylation to regulate GABAergic synapse development. We postulate that the specificity of Sema4D activity arises via interaction(s) with receptor(s) on the appropriate presynaptic interneuron. Indeed, the high affinity Sema4D receptor PlexinB1 (Tamagnone et al. 1999) is required for the ability of the soluble, extracellular domain of Sema4D to promote GABAergic synapse formation (Kuzirian et al. 2013). Thus, we favor a model whereby Sema4D, localized to the postsynaptic membrane of GABAergic synapses, promotes synapse formation via a trans-synaptic interaction with PlexinB1 expressed on the presynaptic terminal of GABAergic interneurons.". Experimental description: M&M: "Biochemical Fractionation was performed as described previously (Robbins et al. 2010; Dunah & Standaert 2001) (also diagrammed in Supplementary Fig. 3). Briefly, postnatal day 12 rats were sacrificed by decapitation and hippocampal tissue was isolated under a dissection microscope." antibody: anti-Sema4D mAb (BD Biosciences, 1:500) "The polyclonal antibody recognizing Sema4D was generated by inoculating rabbits (Covance Research Products) against a GST-Sema4D fusion protein containing amino acids 774-841 (Sema4D GENE ID 20354) from the C-terminus of Sema4D. The anti-serum was verified by screening lysates of hippocampal tissue isolated from either Sema4D+/+ or Sema4D-/- mice (Shi et al. 2000)." note that the overexpressed gene "(Sema4D GENE ID 20354)" is mouse species
Gene products: Sema4d

Annotated activities:
1. activity of Sema4d [PMID 24036351]
   part of: regulation of synapse assembly (occurs in GABA-ergic synapse (part of hippocampal formation)) [PMID 24036351]